MNXR134752: reaction in the MetaNetX namespace

Reaction: L-2-aminoadipate = N-acetyl-L-2-aminoadipic acid
Not balanced or not checked.
Compounds:
- L-2-aminoadipate (MNXM1368894; chebi:58672), C6H10NO4, charge -1, SMILES [NH3+][C@@H](CCCC(=O)[O-])C(=O)[O-]
- N-acetyl-L-2-aminoadipic acid (MNXM733788; chebi:31885), C8H13NO5, charge 0, SMILES CC(=O)N[C@@H](CCCC(=O)O)C(=O)O

The same reaction in each source database:
- ModelSEED rxn04656: L-2-Aminoadipate = N2-Acetyl-L-aminoadipate
